Pathway: malonyl-CoA biosynthesis
Organism: Deinococcus radiodurans (strain ATCC 13939 / DSM 20539 / JCM 16871 / CCUG 27074 / LMG 4051 / NBRC 15346 / NCIMB 9279 / VKM B-1422 / R1)

Class: Lipid metabolism

Sub-pathway: malonyl-CoA from acetyl-CoA
Step 1 of 1: Acetyl-coenzyme A carboxylase carboxyl transferase subunit alpha, gene accA (DR_1214), UniProt Q9RV16, EC 2.1.3.15
  N(6)-carboxybiotinyl-L-lysyl-[protein] + acetyl-CoA = N(6)-biotinyl-L-lysyl-[protein] + malonyl-CoA [RHEA:54728]
  Location: Cytoplasm
  Function: Component of the acetyl coenzyme A carboxylase (ACC) complex. First, biotin carboxylase catalyzes the carboxylation of biotin on its carrier protein (BCCP) and then the CO(2) group is transferred by the carboxyltransferase to acetyl-CoA to form malonyl-CoA.
  Evidence for the pathway: by sequence model
